Relations of Homo sapiens ETNPPL in Comparative Toxicogenomics Database, through Pathway Commons
Gene-to-gene relations here were derived automatically, often by joining two papers through a shared chemical. They need not mean that one gene acts on the other.

ETNPPL has its expression controlled by NOG [PMID 27188386]; PPARA [PMID 19710929].
ETNPPL is affected by 2,3,7,8-tetrachlorodibenzodioxine [PMID 19770486, 21632981]; 8-Br-cAMP [PMID 22079614]; CGP 52608 [PMID 28238834]; N(alpha)-methyl-L-tryptophan [PMID 31054353]; aflatoxin B1 [PMID 19770486, 20106945, 22100608, 27153756]; benzo[a]pyrene [PMID 19770486, 27901495, 32234424]; butanal [PMID 26079696]; copper(II) sulfate [PMID 19549813]; cyclosporin A [PMID 19770486, 20106945, 21632981, 25562108]; dicrotophos [PMID 28302478]; dorsomorphin [PMID 27188386]; entinostat [PMID 26272509, 27188386]; paracetamol [PMID 21420995, 29067470, 29246445]; pirinixic acid [PMID 19710929]; quercetin [PMID 21632981]; quinolin-8-ol [PMID 21632981]; rifampicin [PMID 24552687]; sodium arsenite [PMID 29301061, 29361514, 37682722]; sulforaphane [PMID 31838189]; sulindac sulfide [PMID 12734198]; trichostatin A [PMID 24935251]; valproic acid [PMID 23179753, 24383497, 24935251, 25979313, 26272509, 27188386 and 2 more].
ETNPPL is in a complex with RORA.